Glyoxylate Metabolism in Escherichia coli CFT073
Subsystem of ic_1306, a genome-scale metabolic model of Escherichia coli CFT073. It holds 4 reactions and 4 genes.

1. Glycerate kinase, EC 2.7.1.31
   ATP + (R)-Glycerate → 3-Phospho-D-glycerate + ADP + H+  (cytosol)
   Genes: C_RS02900

2. Glycolate dehydrogenase (NAD), EC 1.1.1.79, 1.1.1.26, 1.1.1.29
   Glyoxylate + H+ + NADH → Glycolate + NAD+  (cytosol)
   Genes: C_RS20660 or C_RS06080

3. Glycolate dehydrogenase (NADP), EC 1.1.1.79
   Glyoxylate + H+ + NADPH → Glycolate + NADP+  (cytosol)
   Genes: C_RS06080 or C_RS20660

4. Glyoxalate carboligase, EC 4.1.1.47
   2 Glyoxylate + H+ → 2-Hydroxy-3-oxopropanoate + CO2  (cytosol)
   Genes: C_RS02870